Organism: Homo sapiens

Receptors in cell-cell communication lists:
- AR (Androgen receptor): listed by MetaLinksDB; metabolite binding; score 619
- ESR1 (Estrogen receptor): listed by MetaLinksDB; metabolite binding; score 291
- ESR2 (Estrogen receptor beta): listed by MetaLinksDB; metabolite binding; score 291
- ESRRA (Steroid hormone receptor ERR1): listed by MetaLinksDB; metabolite binding; score 291
- ESRRB (Steroid hormone receptor ERR2): listed by MetaLinksDB; metabolite binding; score 291
- ESRRG (Estrogen-related receptor gamma): listed by MetaLinksDB; metabolite binding; score 291
- NR0B1 (Nuclear receptor subfamily 0 group B member 1): listed by MetaLinksDB; metabolite binding; score 345
- NR0B2 (Nuclear receptor subfamily 0 group B member 2): listed by MetaLinksDB; metabolite binding; score 291
- NR1H2 (Oxysterols receptor LXR-beta): listed by MetaLinksDB; metabolite binding; score 291
- NR1H3 (Oxysterols receptor LXR-alpha): listed by MetaLinksDB; metabolite binding; score 291
- NR1H4 (Bile acid receptor): listed by MetaLinksDB; metabolite binding; score 291
- NR1I2 (Nuclear receptor subfamily 1 group I member 2): listed by MetaLinksDB; metabolite binding; score 291
- NR1I3 (Nuclear receptor subfamily 1 group I member 3): listed by MetaLinksDB; metabolite binding; score 291
- NR2C1 (Nuclear receptor subfamily 2 group C member 1): listed by MetaLinksDB; metabolite binding; score 291
- NR2C2 (Nuclear receptor subfamily 2 group C member 2): listed by MetaLinksDB; metabolite binding; score 291
- NR2E1 (Nuclear receptor subfamily 2 group E member 1): listed by MetaLinksDB; metabolite binding; score 291
- NR2F1 (COUP transcription factor 1): listed by MetaLinksDB; metabolite binding; score 291
- NR2F2 (COUP transcription factor 2): listed by MetaLinksDB; metabolite binding; score 291
- NR2F6 (Nuclear receptor subfamily 2 group F member 6): listed by MetaLinksDB; metabolite binding; score 291
- NR3C1 (Glucocorticoid receptor): listed by MetaLinksDB; metabolite binding; score 474
- NR3C2 (Mineralocorticoid receptor): listed by MetaLinksDB; metabolite binding; score 291
- NR6A1 (Nuclear receptor subfamily 6 group A member 1): listed by MetaLinksDB; metabolite binding; score 291
- PGR (Progesterone receptor): listed by MetaLinksDB; metabolite binding; score 291
- PPARD (Peroxisome proliferator-activated receptor delta): listed by MetaLinksDB; metabolite binding; score 291
- PPARG (Peroxisome proliferator-activated receptor gamma): listed by MetaLinksDB; metabolite binding; score 291
- RARA (Retinoic acid receptor alpha): listed by MetaLinksDB; metabolite binding; score 291
- RARB (Retinoic acid receptor beta): listed by MetaLinksDB; metabolite binding; score 291
- RARG (Retinoic acid receptor gamma): listed by MetaLinksDB; metabolite binding; score 291
- RXRA (Retinoic acid receptor RXR-alpha): listed by MetaLinksDB; metabolite binding; score 291
- RXRB (Retinoic acid receptor RXR-beta): listed by MetaLinksDB; metabolite binding; score 291
- RXRG (Retinoic acid receptor RXR-gamma): listed by MetaLinksDB; metabolite binding; score 291
- THRA (Thyroid hormone receptor alpha): listed by MetaLinksDB; metabolite binding; score 291
- THRB (Thyroid hormone receptor beta): listed by MetaLinksDB; metabolite binding; score 291
- VDR (Vitamin D3 receptor): listed by MetaLinksDB; metabolite binding; score 291

Ligand: Epitestosterone